A compound

[Properties]
* Formula: C26H37N5O5S2
* Exact mass: 563.2236
* Mol weight: 563.7325

The compound described above: UR-12947
KEGG compound C14125

[Cross-references]
* CAS: 718595-27-8
* PubChem: 7846939
* ChEBI: 35043
* NIKKAJI: J2.788.043F
